phytosterol biosynthesis (plants) (part 1 of 2)

Organisms with evidence: Zea mays, Glycine max, Arabidopsis thaliana, Zea mays
Source: PlantCyc 17.0

Reactions in order (part 1 of 2):
1. S-adenosyl-L-methionine + cycloartenol => H+ + S-adenosyl-L-homocysteine + 24-methylenecycloartanol (EC 2.1.1.41; RXN-4021)
   enzyme: sterol methyltransferase [Arabidopsis thaliana], encoded by SMT1 (AT5G13710); evidence: PMID 11111078, 12226510, 10852933. Note: Sterol methyltransferases (SMTs) synthesized by plants catalyze the C-24 methylation of cycloartenol as well as a second methylation step (24-methylene lophenol to 24-ethylidene lophenol) [PMID 12226510]. In Arabidopsis, the 16 SMT isoforms are divided in two families: SMT1 and SMT2. The former is responsible for the first C-24-methylation step whereas the latter is involved in the second methylation. The carbon of the alkyl group at C-24 is added by way of an S-adenosylmethionine (SAM)-dependent transmethylation. Importantly, the C-24 methylation of cycloartenol catalyzed by SMT1 has been proposed as the major rate-limiting step in sterol biosynthesis. Three key catalytic signature motifs have been described for this family of enzymes: Region I, a wall of the sterol binding site, Region II, the AdoMet binding site, and Region III, a presumptive wall of the sterol binding site [PMID 14622971].
   enzyme: sterol methyltransferase [Arabidopsis thaliana], gene not recorded; located in endoplasmic reticulum; evidence: PMID 11319028, 12215504. Note: Sterol methyltransferases (SMTs) synthesized by plants catalyze the C-24 methylation of cycloartenol as well as a second methylation step (24-methylene lophenol to 24-ethylidene lophenol) [PMID 12226510]. In Arabidopsis, the 16 SMT isoforms are divided in two families: SMT1 and SMT2. The former is responsible for the first C-24-methylation step whereas the latter is involved in the second methylation. The carbons of the alkyl group at C-24 are added by way of an S-adenosylmethionine (SAM)-dependent transmethylation. Although SMT2 is primarily involved in the second sterol-methylation step, it is also able to catalyze the methylation of cycloartenol [PMID 14622971]. Arabidopsis SMT2 subunit organization is homotetrameric [PMID 14622971]. Three key catalytic signature motifs have been described for this family of enzymes: Region I, a wall of the sterol binding site, Region II, the AdoMet binding site, and Region III, a presumptive wall of the sterol binding site [PMID 14622971].
2. 24-methylenecycloartanol + a ferrocytochrome b5 + dioxygen + H+ => 4α-carboxy-4β,14α-dimethyl-9β,19-cyclo-5α-ergost-24(24^1)-en-3β-ol + a ferricytochrome b5 + H2O (EC 1.14.18.10; RXN-19720)
   no enzyme is linked to this step in the database
3. 4α-carboxy-4β,14α-dimethyl-9β,19-cyclo-5α-ergost-24(24^1)-en-3β-ol + NAD+ => cycloeucalenone + NADH + CO2 (EC 1.1.1.418; RXN-11928)
   enzyme: 3β-hydroxysteroid dehydrogenase/C4-decarboxylase [Arabidopsis thaliana], encoded by AT3BETAHSD/D2 (AT2G26260); evidence: PMID 16835224. Note: The bifunctional Arabidopsis protein encoded by gene 3β-HSD/D2 was shown to complement the yeast strain erg26 deficient in Erg26p which requires ergosterol or cholesterol supplementation for viability. Note: the last seven terminal amino acids of the cloned sequence were replaced with the KKID sequence for efficient targeting of the recombinant protein to the Saccharomyces ER. The activity of the enzyme was also assessed by partial purification of the recombinant protein in the form of microsomal preparations. NAD+ was used a cofactor. A variety of substrates were assayed. It was determined that the enzyme could catalyze both the dehydrogenation and decarboxylation of a number of 3β-hydroxy-4-carboxysterols leading to the formation of their corresponding 3-oxo-C4-decarboxylated products. In addition, it was assessed that the 3-α-configuration was dehydrogenated although with a 50-fold lower activity than its 3β epimer.
   enzyme: 3β-hydroxysteroid dehydrogenase / C4-decarboxylase [Arabidopsis thaliana], encoded by AT3BETAHSD/D1 (AT1G47290); evidence: PMID 16835224. Note: The bifunctional Arabidopsis protein encoded by gene 3β-HSD/D1 was shown to complement the yeast strain erg26 deficient in Erg26p which requires ergosterol or cholesterol supplementation for viability. Note: the last seven terminal amino acids of the cloned sequence were replaced with the KKID sequence for efficient targeting of the recombinant protein to the Saccharomyces ER. The activity of the enzyme was also assessed by partial purification of the recombinant protein in the form of microsomal preparations. NAD+ was used a cofactor. A variety of substrates were assayed. It was determined that the enzyme could catalyze both the dehydrogenation and decarboxylation of a number of 3β-hydroxy-4-carboxysterols leading to the formation of their corresponding 3-oxo-C4-decarboxylated products. In addition, it was assessed that the 3-α-configuration was dehydrogenated although with a 50-fold lower activity than its 3β epimer.
   enzyme: 4α-carboxy-4β,14α-dimethyl-9β,19-cyclo-5α-ergost-24(24^1)-en-3β-ol 3-dehydrogenase [Solanum lycopersicum], encoded by 3βHSD-2 (101256443); located in endoplasmic reticulum membrane; evidence: PMID 25217510, 28005066, 21902244. Note: Using an combined approach of transcript co-expression of the first committed cholesterogenesis enzyme in tomato, i.e. the sterol side chain reductase 2 encoded by SSR2 as probe and proteomics data obtained from tomato fruit, skin and flesh tissue corroborating the transcriptome data, resulted in the identification of gene candidates involved in both cholesterol biosynthesis (plants) and phytosterol biosynthesis (plants). Following the formation of 4α,14α-dimethyl-cholesta-8-enol as the first product of the C4-demethylation enzyme complex the following step is carried out by a 3β-hydroxysteroid/C4-decarboxylase 2 (3βHSD2). Employing virus induced silencing (VIGS) on the 3β-hydroxysteroid/C4-decarboxylase 2 encoded by 3βHSD2 showed a significantly reduction of cholesterol and one of the prevalent steroidal glycoalkaloids in ripe tomato fruits, i.e. esculeoside B, but also some sterol intermediates of the phytosterol biosynthesis (plants). This result indicates the involvement of the 3βHSD2 encoded protein in cholesterogenesis acting as (3β,9β)-4α-demethyl-4α-carboxy-9,19-cyclolanost-3-ol 3-dehydrogenase and 4α-carboxy-5α-cholest-7-en-3β-ol 3-dehydrogenase, forming 31-norcycloartanone and lathosterone, respectively. Because of the diminished formation of phytosterol biosynthetic intermediates in 3βHSD2 silenced tomato plants such as sitosterol, isofucosterol, and avenasterol it appears that the 3βHSD2 encoded protein may also act in the phytosterol biosynthesis (plants). Taking this under consideration the 3βHSD2 encoded protein in coordination with a different tomato sterol methyl oxidase (SMO1) may also catalyze the conversion of 4α-carboxy-4β,14α-dimethyl-9β,19-cyclo-5α-ergost-24(24^1)-en-3β-ol to cycloeucalenone and with SMO2 the catalysis of episterone from 4α-carboxy-ergosta-7,24(24^1)-dien-3β-ol and avenastenone from 4α-carboxy-stigmasta-7,24(24^1)-dien-3β-ol, respectively. The tomato genome contains two 3β-hydroxysteroid/C4-decarboxylases encoded by 3βHSD1 and 2 which are grouped in different clades of the phylogenetic tree. Metabolic profiling of 3βHSD silenced plants indicate, that the two proteins overlap steroidal pathways, but act primarily either in cholesterol biosynthesis (plants) (3βHSD2) or phytosterol biosynthesis (plants) (3βHSD1).
   enzyme: 4α-carboxy-4β,14α-dimethyl-9β,19-cyclo-5α-ergost-24(24^1)-en-3β-ol 3-dehydrogenase [Nicotiana benthamiana], encoded by 3βHSD; evidence: PMID 25217510, 28005066, 21902244, 16835224. Note: Using an combined approach of transcript co-expression of the first committed cholesterogenesis enzyme in tomato, i.e. the sterol side chain reductase 2 encoded by SSR2 as probe and proteomics data obtained from tomato fruit, skin and flesh tissue corroborating the transcriptome data, resulted in the identification of gene candidates involved in both cholesterol biosynthesis (plants) and phytosterol biosynthesis (plants). Those tomato gene candidates were used in turn to identify the corresponding homologous gene set in Nicotiana benthamiana.. Following the formation of the first product of the C4-demethylation enzyme complex the following step is carried out by a 3β-hydroxysteroid/C4-decarboxylase (3βHSD). Employing virus induced silencing (VIGS) on the Nicotiana benthamiana 3β-hydroxysteroid/C4-decarboxylase 2 encoded by 3βHSD2 showed a significantly reduction of cholesterol, but also some sterol intermediates of the phytosterol biosynthesis (plants). This result indicates the involvement of the 3βHSD encoded protein in cholesterogenesis acting as (3β,9β)-4α-demethyl-4α-carboxy-9,19-cyclolanost-3-ol 3-dehydrogenase and 4α-carboxy-5α-cholest-7-en-3β-ol 3-dehydrogenase, forming 31-norcycloartanone and lathosterone, respectively. Because of the diminished formation of phytosterol biosynthetic intermediates in 3βHSD silenced Nicotiana benthamiana plants such as campesterol, sitosterol, isofucosterol, and avenasterol it appears that the 3βHSD2 encoded protein may also act in the phytosterol biosynthesis (plants). Previous studies with VIGS silencing the 3βHSD gene in Nicotiana benthamiana had shown an accumulation of 4α-carboxy-4β,14α-dimethyl-9β,19-cyclo-5α-ergost-24(24^1)-en-3β-ol, one of the major substrates for the 3βHSD encoded protein in the phytosterol biosynthetic branch. Taking this under consideration the 3βHSD encoded protein in coordination with a different Nicotiana benthamiana sterol methyl oxidase (SMO1) may also catalyze the conversion of 4α-carboxy-4β,14α-dimethyl-9β,19-cyclo-5α-ergost-24(24^1)-en-3β-ol to cycloeucalenone and with SMO2 the catalysis of episterone from 4α-carboxy-ergosta-7,24(24^1)-dien-3β-ol and avenastenone from 4α-carboxy-stigmasta-7,24(24^1)-dien-3β-ol, respectively. Metabolic profiling of 3βHSD silenced plants indicate, that the Nicotiana benthamiana 3βHSD encoded protein overlaps steroidal pathways, and may act in both cholesterol biosynthesis (plants) and phytosterol biosynthesis (plants).
4. cycloeucalenone + NADPH + H+ => cycloeucalenol + NADP+ (EC 1.1.1.270; RXN-11929)
   enzyme: cycloeucalenone reductase [Zea mays], gene not recorded (protein sterone reducatase); evidence: PMID 8031136. Note: Sterone reductase activity has been demonstrated in microsomes made from Zea mays embryos. Sterone reduction in this system is NADPH-dependent and does not occur in the presence of NADH. Enzyme inhibitor assays suggest that it is a member of the ketone reductase family of enzymes. The reduction of the 3-ketosteroid catalyzed by this enzyme is important because the resulting 3β-hydroxyl group at the C3 position appears to be essential in enabling these steroids to regulate membrane fluidity [PMID 7117516]. The maize microsomes do show some ability to catalyze the reverse (ketone-forming) reaction, but it is unclear whether that can be directly attributed to the sterone reductase enzyme.
   enzyme: cycloeucalenone reductase [Solanum lycopersicum], encoded by SDR; evidence: PMID 25217510, 28005066, 21902244. Note: Using an combined approach of transcript co-expression of the first committed cholesterogenesis enzyme in tomato, i.e. the sterol side chain reductase 2 encoded by SSR2 as probe and proteomics data obtained from tomato fruit, skin and flesh tissue corroborating the transcriptome data, resulted in the identification of gene candidates involved in both cholesterol biosynthesis (plants) and phytosterol biosynthesis (plants). Following the formation of 31-norcycloartanone as the second product of the C4-demethylation enzyme complex the following step is carried out by a 3-oxosteroid reductase/ (SDR). Employing virus induced silencing (VIGS) on the 3-oxosteroid reductase encoded by SDR showed reduced levels of α-tomatine in both leaf and fruit tissues, and a decline in esculeoside B and cholesterol production in ripe fruits and leaves, respectively. However, SDR silencing also reduced some sterol intermediates of the phytosterol biosynthesis (plants) such as campesterol, stigmasterol, sitosterol, and isofucosterol, indicating the involvement of the SDR encoded protein also in the phytosterol biosynthesis (plants) when in a C4-demethylation complex with different sterol methyl oxidases (SMO's). Consequently the SDR encoded protein acts as a 3-oxosteroid reductase in cholesterogenesis by converting 31-norcycloartanone to 31-norcycloartanol (31-norcycloartenone reductase), and lathosterone to lathosterol (lathosterone reductase). In addition, in the biosynthetic pathway of phytosterols, the 3-oxosteroid reductase also catalyzes the conversion of cycloeucalenone to cycloeucalenol (cycloeucalenone reductase), episterone to episterol (episterone reductase) and avenastenone to avenasterol (avenastenone reductase).
5. cycloeucalenol => obtusifoliol (EC 5.5.1.9; CYCLOEUCALENOL-CYCLOISOMERASE-RXN)
   enzyme: cycloeucalenol isomerase [Nicotiana benthamiana], encoded by CPI; evidence: PMID 25217510, 28005066. Note: Using an combined approach of transcript co-expression of the first committed cholesterogenesis enzyme in tomato, i.e. the sterol side chain reductase 2 encoded by SSR2 as probe and proteomics data obtained from tomato fruit, skin and flesh tissue corroborating the transcriptome data, resulted in the identification of gene candidates involved in both cholesterol biosynthesis (plants) and phytosterol biosynthesis (plants). Those tomato gene candidates were used in turn to identify the corresponding homologous gene set in Nicotiana benthamiana. The step catalyzed by the cyclopropyl sterol isomerase (CPI) is specific for the plant kingdom and does not occur in sterol pathways of animals and fungi. Nicotiana benthamiana plants VIGS silenced for CPI significantly showed an decreased level of cholesterol and many of the sterol intermediates of the phytosterol biosynthesis (plants) such as campesterol, stigmasterol, sitosterol, isofucosterol, and avenasterol. The results of metabolic profiling after CPI-silencing in Nicotiana benthamiana and the known fact that the CPI encoded protein is active in the phytosterol biosynthesis (plants), indicates the overall participation in both cholesterol biosynthesis (plants) and phytosterol biosynthesis (plants). In the former, the CPI encoded protein catalyzes the isomerization of 31-norcycloartanol whereas in the latter cycloeucalenol is isomerized to obtusifoliol.
   enzyme: cycloeucalenol cycloisomerase [Arabidopsis thaliana], encoded by CPI1 (AT5G50375); evidence: PMID 10788449. Note: In plants, sterol biosynthesis occurs via the cyclization of epoxysqualene to the pentacyclic cycloartenol. Plants, therefore, must isomerizes the cyclopropane ring to form Δ8 tetracycles present in the tetracyclic sterols. This two-enzyme route differs from sterol biosynthesis in animals and fungi which only require the one-step cyclization of oxidosqualene to the tetracyclic Δ8-triterpene lanosterol. In plants, the conversion of the pentacyclic cycloeucalenol to the tetracyclic obtusifoliol is achieved by the enzyme cycloeucalenol cycloisomerase. The Arabidopsis CPI1 gene was cloned and used in recombinant yeast where it was shown to have a cycloeucalenol cycloisomerase activity.
   enzyme: cycloeucalenol isomerase [Solanum lycopersicum], encoded by CPI; evidence: PMID 25217510, 28005066. Note: Using an combined approach of transcript co-expression of the first committed cholesterogenesis enzyme in tomato, i.e. the sterol side chain reductase 2 encoded by SSR2 as probe and proteomics data obtained from tomato fruit, skin and flesh tissue corroborating the transcriptome data, resulted in the identification of gene candidates involved in both cholesterol biosynthesis (plants) and phytosterol biosynthesis (plants). The step catalyzed by the cyclopropyl sterol isomerase (CPI) is specific for the plant kingdom and does not occur in sterol pathways of animals and fungi. Tomato plants VIGS silenced for CPI significantly accumulated the direct substrate 31-norcycloartanol and generally produced less cholesterol and many of the sterol intermediates of the phytosterol biosynthesis (plants). The accumulation of 31-norcycloartanol due to the block towards the product of the CPI-mediated reaction, i.e. 4α,14α-dimethyl-cholesta-8-enol was confirmed in stable transgenic tomato lines, RNAi silenced for CPI, which revealed the same increased levels of 31-norcycloartanol. The results of metabolic profiling after CPI-silencing and the known fact that the CPI encoded protein is active in the phytosterol biosynthesis (plants), indicates the overall participation in both cholesterol biosynthesis (plants) and phytosterol biosynthesis (plants). In the latter, the CPI encoded protein catalyzes the isomerization of cycloeucalenol to obtusifoliol.
6. obtusifoliol + 3 dioxygen + 3 reduced [NADPH-hemoprotein reductase] => 4α-methyl-5α-ergosta-8,14,24(28)-trien-3β-ol + formate + 4 H2O + 3 oxidized [NADPH-hemoprotein reductase] + H+ (EC 1.14.14.154; 1.14.13.70-RXN)
   enzyme: obtusifoliol 14α-demethylase [Arabidopsis thaliana], encoded by CYP51G1 (AT1G11680); evidence: PMID 15377227, 11437378. Note: Obtusifoliol 14α-demethylase is a sterol 14α-demethylase, which is classified as CYP51, a member of the cytochrome P450 monooxygenase superfamily. CYP51 is essential for sterol biosynthesis and it is assumed to be the only orthologous P450 family that exists in the fungi, mammal and plant kingdom. Whereas in animals and fungi the 14α-methyl group is the first of the C14 and C4 methyls to be removed, in higher plants the 14α-methyl is removed after the C4 methyl disappears in the main biosynthetic pathway.
   enzyme: obtusifoliol-14α-demethylase [Zea mays], encoded by OBT14DM; located in endoplasmic reticulum; evidence: PMID 15377227, 1637175, 1859375, 1571366. Note: Obtusifoliol 14α-demethylase is a sterol 14α-demethylase, OBT14DM, which is classified as CYP51, a member of the cytochrome P450 monooxygenase superfamily. CYP51 is essential for sterol biosynthesis and it is assumed to be the only orthologous P450 family that exists in the fungi, mammal and plant kingdom. Whereas in animals and fungi the 14α-methyl group is the first of the C14 and C4 methyls to be removed, in higher plants the 14α-methyl is removed after one C4 methyl disappears in the main biosynthetic pathway. A thorough enzymatic study of OBT14DM showed that this protein catalyzes the demethylation of obtusifoliol, but not that of lanosterol or eburicol [PMID 1859375]. Three distincts domains of the sterol substrate are governing obtusifoliol demethylation: i) OBT14DM probably has a specific apolar binding site for the side chain, ii) the Δ8-double bond is an absolute requirement for substrate demethylation and iii) the 3-hydroxy group plays a critical role in the enzyme-substrate interaction [PMID 1859375].
7. 4α-methyl-5α-ergosta-8,14,24(28)-trien-3β-ol + NADPH + H+ => 4α-methylfecosterol + NADP+ (EC 1.3.1.70; RXN-4144)
   enzyme: 4α-methyl-5α-ergosta-8,14,24(28)-trien-3β-ol reductase [Solanum lycopersicum], encoded by C14-R (100750253); evidence: PMID 25217510, 28005066. Note: Using an combined approach of transcript co-expression of the first committed cholesterogenesis enzyme in tomato, i.e. the sterol side chain reductase 2 encoded by SSR2 as probe and proteomics data obtained from tomato fruit, skin and flesh tissue corroborating the transcriptome data, resulted in the identification of gene candidates involved in both cholesterol biosynthesis (plants) and phytosterol biosynthesis (plants). Tomato plants VIGS silenced for the sterol C-14 reductase (C14-R) significantly accumulated 4α-methyl-cholesta-8,14-dienol, the substrate for the sterol C-14 reductase catalyzed reaction forming 4α-methyl-5α-cholesta-8-en-3-ol. Hence, in the cholesterogenesis pathway, the C14-R encoded protein acted as 4α-methyl-cholesta-8,14-dienol reductase. The participation of the sterol C-14 reductase (C14-R) in phytosterol biosynthesis (plants) is well known, where it may catalyze the reduction of 4α-methyl-5α-ergosta-8,14,24(28)-trien-3β-ol to 4α-methyl-5α-ergosta-8,24-dien-3β-ol.
   enzyme: Δ14-sterol reductase [Arabidopsis thaliana], encoded by FK (AT3G52940); inhibited by 15-azasterol; evidence: PMID 10859166. Note: The protein encoded by FK was shown by epistatic analysis of various sterol biosynthesis Arabidopsis mutants to be a sterol C-14 reductase involved in the conversion of 4α-methyl-5α-ergosta-8,14,24(28)-trien-3β-ol to 4α-methylfecosterol. Structurally, the Arabidopsis FK protein is highly leucine-rich (16.5%) and almost entirely hydrophobic. Hydropathy plot analysis suggests that FK encodes a membrane protein with eight to nine transmembrane segments and a carboxy-terminal cytosolic tail of about 43 amino acids. Although the enzyme has not been purified, its expression in mutant Δerg24 yeast deficient for sterol C-14 reductase complemented the yeast mutant phenotype.
8. 4α-methylfecosterol <=> 24-methylidenelophenol (EC 5.3.3.5; RXN-4161)
   enzyme: Δ8-Δ7-sterol isomerase [Arabidopsis thaliana], encoded by HYD1 (AT1G20050); evidence: PMID 9862498. Note: The C-8,7 sterol isomerase catalyzes the conversion of 4α-methylfecosterol to 24-methylenelophenol in the higher plant sterol biosynthetic pathway by removal of a hydrogen from the 7β position and the subsequent addition of a hydrogen at the 9α position, reducing the existing Δ8(9) double bond and producing the Δ7(8) double bond of the sterol B ring. The HYD1 cDNA encoding a C-8,7 sterol isomerase was isolated from Arabidopsis. When expressed in a Δerg2 yeast strain deficient in C-8,7 sterol isomerase, HYD1 complemented the mutant phenotype. Epistatic studies of sterol biosynthesis mutant in Arabidopsis confirmed that HYD1 substrate is 4α-methylfecosterol [PMID 12034894, 12100483, 15078327].
   enzyme: 4α-methyl-5α-ergosta-8,24-dien-3β-ol isomerase [Solanum lycopersicum], encoded by 8,7 SI (101259646); located in endoplasmic reticulum membrane; evidence: PMID 25217510, 28005066. Note: Using an combined approach of transcript co-expression of the first committed cholesterogenesis enzyme in tomato, i.e. the sterol side chain reductase 2 encoded by SSR2 as probe and proteomics data obtained from tomato fruit, skin and flesh tissue corroborating the transcriptome data, resulted in the identification of gene candidates involved in both cholesterol biosynthesis (plants) and phytosterol biosynthesis (plants). One of the candidates identified in tomato was 8,7 SI, a probable sterol 8,7 isomerase. The molecular function of the 8,7 SI encoding protein was shown in a mutant yeast incapable of accumulating ergosterol, the most abundant sterol in fungi, due to the deficiency of the sterol 8,7 isomerase encoded by ERG2 in Saccharomyces cerevisiae. The expression of the tomato 8,7 SI in the mutated yeast complemented the ergosterol deficiency showing the ability to carry out the sterol 8,7 isomerase function in yeast, and also for the analogous reactions in both cholesterol biosynthesis (plants) and phytosterol biosynthesis (plants) on 4α-methyl-5α-cholesta-8-en-3-ol and 4α-methyl-5α-ergosta-8,24-dien-3β-ol, respectively.
9. S-adenosyl-L-methionine + 24-methylidenelophenol => H+ + (24Z)-24-ethylidenelophenol + S-adenosyl-L-homocysteine (EC 2.1.1.143; 2.1.1.143-RXN)
   enzyme: 24-methylenesterol C-methyltransferase [Oryza sativa], encoded by AF042332, OJ1119_B04.1; evidence: PMID 9746350, 15287973. Note: As part of a preliminary survey of orphan enzymatic activities performed in the summer of 2004 by Pouliot et al., this protein was confirmed to catalyze an enzymatic orphan for which no sequence information was initially believed to be available ('orphan activity'). See.
   enzyme: sterol 24C methyltransferase [Glycine max], encoded by G-11790; activated by (indol-3-yl)acetate; evidence: PMID 19818974, 20865301. Note: A cDNA clone was isolated from soybean tissues. The cDNA was recombinantly expressed and the protein was functionally characterized in E.coli and the gene was named SMT2-1. This protein has homology with SMT1 and participates in the transalkylation pathway. The homotetrameric SMT2-2 catalyzes the conversion of 24-methylenelophenol to 24-ethylidenelophenol. It also reacts with the mechanism-based inhibitor 26,27-dehydrozymosterol which either binds the SMT enzyme covalently (see 24-alkyl sterol 1 and 24-alkyl sterol 3) or is converted into 24-alkyl sterol 2 which can enter the sterol pathway. It has been shown that SMT2-2 is ubiquitous expressed in all tissues investigated and that it can be induced by environmental cues such as cold, dehydration and indole-3-acetate.
   enzyme: sterol 24C methyltransferase [Glycine max], encoded by SMT2-1; activated by (indol-3-yl)acetate; evidence: PMID 19818974. Note: A cDNA clone was isolated from soybean tissues. The cDNA was recombinantly expressed and the protein was functionally characterized in E.coli and the gene was named SMT2-1. This protein has homology with SMT1 and participates in the transalkylation pathway. SMT2-1 catalyzes the conversion of 24(28)-methylene lophenol to 24(28)Z-ethylidene lophenol.
   enzyme: sterol methyltransferase [Arabidopsis thaliana], gene not recorded; located in endoplasmic reticulum; evidence: PMID 11319028, 12215504. Note: Sterol methyltransferases (SMTs) synthesized by plants catalyze the C-24 methylation of cycloartenol as well as a second methylation step (24-methylene lophenol to 24-ethylidene lophenol) [PMID 12226510]. In Arabidopsis, the 16 SMT isoforms are divided in two families: SMT1 and SMT2. The former is responsible for the first C-24-methylation step whereas the latter is involved in the second methylation. The carbons of the alkyl group at C-24 are added by way of an S-adenosylmethionine (SAM)-dependent transmethylation. Although SMT2 is primarily involved in the second sterol-methylation step, it is also able to catalyze the methylation of cycloartenol [PMID 14622971]. Arabidopsis SMT2 subunit organization is homotetrameric [PMID 14622971]. Three key catalytic signature motifs have been described for this family of enzymes: Region I, a wall of the sterol binding site, Region II, the AdoMet binding site, and Region III, a presumptive wall of the sterol binding site [PMID 14622971].
   enzyme: 24-methylenelophenol-C24-methyltransferase [Arabidopsis thaliana], gene not recorded (protein sterol methyltransferase); located in endoplasmic reticulum; evidence: PMID 11319028, 12215504. Note: Sterol methyltransferases (SMTs) synthesized by plants catalyze the C-24 methylation of cycloartenol as well as a second methylation step (24-methylene lophenol to 24-ethylidene lophenol) [PMID 12226510]. In Arabidopsis, the 16 SMT isoforms are divided in two families: SMT1 and SMT2. The former is responsible for the first C-24-methylation step whereas the latter is involved in the second methylation. The carbons of the alkyl group at C-24 are added by way of an S-adenosylmethionine (SAM)-dependent transmethylation. Although SMT2 is primarily involved in the second sterol-methylation step, it is also able to catalyze the methylation of cycloartenol [PMID 14622971]. Arabidopsis SMT2 subunit organization is homotetrameric [PMID 14622971]. Three key catalytic signature motifs have been described for this family of enzymes: Region I, a wall of the sterol binding site, Region II, the AdoMet binding site, and Region III, a presumptive wall of the sterol binding site [PMID 14622971].
   enzyme: sterol methyltransferase [Arabidopsis thaliana], encoded by SMT3 (AT1G76090); evidence: PMID 10852933

Identifier: PWY-2541
Pathway class: Sterol Biosynthesis; Triterpenoid Biosynthesis
Linked pathways: (2E,6E)-farnesyl pyrophosphate -> trans, trans-farnesyl pyrophosphate biosynthesis
Expected taxonomic range: Magnoliopsida
References: PMID 1859375, 8031136, 12215500, 11319028, 12100483, 15377227, 9927639, 15078327, 10356290, 11278759, 8602526, 7791536, 1913877

Summary:
General Background Sterols are isoprenoid-derived molecules that have essential functions in eukaryotes in general, and in higher plants in particular. In vertebrates cholesterol is by far the major sterol, whereas a mixture of various sterols is present in higher plants: sitosterol (usually predominant), stigmasterol, campesterol, isofucosterol, brassicasterol and cholesterol. Sterols are present in three forms: free sterols (the major form with a free 3β-hydroxyl), steryl esters and steryl glucosides. Free sterols are integral components of the membrane lipid bilayer and thus interact with some molecular species of phosphoglycero(sphingo) lipids. The extent of this interaction plays a functional role in the regulation of membrane fluidity and permeability. Sterols have also been shown to play important roles in embryonic development of vertebrates and the formation of membrane microdomains (rafts), which may constitute signaling centers for multiple pathways [PMID 11278759]. Finally, sterols are precursors of compounds with a high physiological activity such as brassinosteroids, an important class of plant hormones involved in growth and development [PMID 8602526], ecdysteroids in invertebrates [PMID 7791536] and plants, and antheridiol and oogoniols, sexual pheromones of aquatic fungi belonging to the saprolegniale class [PMID 1913877]. In plants: The sterol biosynthesis pathway is essentially linear until reaching 24-methylene lophenol, with a bifurcation downstream of this compound that results in two main pathways leading to 24-methyl- and 24-ethyl-sterols. The simplicity of this pathway is essentially due to i) the relatively high substrate specificity of most enzymes from the postsqualene segment of the biosynthetic chain and ii) to the channeling of substrates/products through microdomains of the endoplasmic reticulum [PMID 15377227]. A number of minor sterols have been detected suggesting that in addition to the main sterol biosynthesis pathway depicted here a number of side pathways exist. Those compounds remain largely undetected until sterol biosynthesis inhibitors are used or genes encoding various enzymes of the biosynthesis pathways are mutated. Our knowledge of the sterol biosynthesis pathway in plants results largely from the study of Arabidopsis thaliana mutants and through detecting the accumulated intermediates and/or functional complementation of the mutant phenotypes with wild type genes. Key Notes on the Enzymes: i) Of the many enzymes involved in the sterol biosynthesis pathway, very few have been purified to homogeneity. Nonetheless many genes encoding those proteins have been cloned in Arabidopsis and have been expressed in heterologous systems where the substrate specificity of the corresponding enzymes has been assessed (see individual comments on particular enzymes). ii) One of the major rate-limiting steps of this pathway is the C-24 methylation of cycloartenol catalyzed by sterol methyltransferases 1 (SMT1). iii) The obtusifoliol 14α-demethylase OBT14DM (CYP51) from Zea mays (corn) has been described as a major potential herbicide target.
